# TLX3 (T cell leukemia homeobox 3)

Organism: Homo sapiens
Source: CollecTRI2
Regulator class: DNA-binding transcription factor
Content: signed links from curated resources and from text mining of abstracts (ExTRI2); counts in brackets are statements of an increase or a decrease

Activated targets (7):
- CHRNA3 (cholinergic receptor nicotinic alpha 3 subunit): ExTRI2; PMID 27452274
- DRGX (dorsal root ganglia homeobox): ExTRI2 (3 up, 0 down); PMID 25138281, 12023301
- RET (ret proto-oncogene): ExTRI2; PMID 23804090
- SLC18A3 (solute carrier family 18 member A3): ExTRI2; PMID 23804090
- SST (somatostatin): ExTRI2 (2 up, 0 down); PMID 23804090
- TAC1 (tachykinin precursor 1): ExTRI2; PMID 18400903
- VIP (vasoactive intestinal peptide): ExTRI2 (2 up, 0 down); PMID 23804090

Repressed targets (1):
- TRAJ60 (T cell receptor alpha joining 60 (pseudogene)): ExTRI2 (0 up, 2 down); PMID 22516263

Targets with no sign in the literature, given a positive sign by the database's default rules (4):
- CCK (cholecystokinin): ExTRI2; PMID 18400903
- RUNX1 (RUNX family transcription factor 1): ExTRI2; PMID 36062515
- TAC3 (tachykinin precursor 3): ExTRI2; PMID 18400903
- ZNF521 (zinc finger protein 521): ExTRI2; PMID 36062515
